One subsystem of iEC55989_1330, a genome-scale metabolic model of Escherichia coli 55989: 10 reactions and 13 genes.

1. Alanine racemase, EC 5.1.1.1
   L-Alanine <=> D-Alanine  (cytosol)
   Genes: dadX [EC55989_1285] or alr [EC55989_4546]
   Rhea 20252, 20251; KEGG R00401; MetaNetX MNXR95693

2. D-Amino acid dehydrogenase, EC 1.4.99.1
   D-Alanine + Flavin adenine dinucleotide oxidized + H2O => Flavin adenine dinucleotide reduced + Ammonium + Pyruvate  (cytosol)
   Genes: dadA [EC55989_1284]
   MetaNetX MNXR97073

3. L-alanine transaminase, EC 2.6.1.2
   2-Oxoglutarate + L-Alanine <=> L-Glutamate + Pyruvate  (cytosol)
   Genes: yfbQ [EC55989_2534] or yfdZ [EC55989_2675]
   Rhea 19453, 19455; KEGG R00258; MetaNetX MNXR95698

4. Aspartate transaminase, EC 2.6.1.1
   2-Oxoglutarate + L-Aspartate <=> L-Glutamate + Oxaloacetate  (cytosol)
   Genes: aspC [EC55989_0977]
   Rhea 21824, 21827; KEGG R00355; MetaNetX MNXR96079

5. L-asparaginase, EC 3.5.1.38, 3.5.5.4, 3.5.1.1
   L-Asparagine + H2O => L-Aspartate + Ammonium  (periplasm)
   Genes: ansB [EC55989_3250]
   Rhea 21017, 21019; KEGG R00485; MetaNetX MNXR96056

6. Valine-pyruvate aminotransferase, EC 2.6.1.66
   3-Methyl-2-oxobutanoate + L-Alanine => Pyruvate + L-Valine  (cytosol)
   Genes: avtA [EC55989_4029]
   Rhea 22915, 22914; KEGG R01215; MetaNetX MNXR105217

7. L-asparaginase, EC 3.5.1.38, 3.5.5.4, 3.5.1.1
   L-Asparagine + H2O => L-Aspartate + Ammonium  (cytosol)
   Genes: ansA [EC55989_1936] or iaaA [EC55989_0873]
   Rhea 21017, 21019; KEGG R00485; MetaNetX MNXR96056

8. Asparagine synthase (glutamine-hydrolysing), EC 6.3.5.4
   L-Aspartate + ATP + L-Glutamine + H2O => AMP + L-Asparagine + L-Glutamate + H+ + Diphosphate  (cytosol)
   Genes: asnB [EC55989_0660]
   Rhea 12231, 12229; KEGG R00578; MetaNetX MNXR96059

9. Asparagine synthetase, EC 6.3.1.1, 6.3.5.4
   L-Aspartate + ATP + Ammonium => AMP + L-Asparagine + H+ + Diphosphate  (cytosol)
   Genes: asnA [EC55989_4219]
   Rhea 11372, 11375; KEGG R00483; MetaNetX MNXR96060

10. L-aspartase, EC 4.3.1.1
   L-Aspartate => Fumarate + Ammonium  (cytosol)
   Genes: aspA [EC55989_4694]
   Rhea 16603, 16604; KEGG R00490; MetaNetX MNXR96099

Genes: dadX, alr, yfbQ, yfdZ, ansA, iaaA, ansB, asnB, asnA, aspA, aspC, dadA, avtA

Subsystem: Alanine and Aspartate Metabolism